iIT341: Fatty Acid Synthesis
Organism: Helicobacter pylori 26695
12 reactions and 11 genes.

- Acetyl-CoA + ATP + Bicarbonate <=> ADP + H+ + Malonyl CoA + Phosphate in the cytosol. Acetyl-CoA carboxylase (EC 6.4.1.2), encoded by HP0370 and HP0371 and HP0950 and HP0557.
- Acyl carrier protein + Malonyl CoA <=> CoA + Malonyl-[acyl-carrier protein] in the cytosol. Malonyl-CoA-ACP transacylase (EC 2.3.1.85, 2.3.1.86, 2.3.1.0, 2.3.1.39, 2.3.1.-), encoded by HP0090.
- Acetoacetyl-ACP + 17 H+ + 5 Malonyl-[acyl-carrier protein] + 12 NADPH => 5 Acyl carrier protein + 5 CO2 + 6 H2O + Myristoyl-ACP (n-C14:0ACP) + 12 NADP+ in the cytosol. Fatty acid biosynthesis (n-C14:0), encoded by fabZ [HP1376] and fabG [HP0561] and HP0558 and HP0195.
- Acyl carrier protein + Acetyl-CoA <=> Acetyl-ACP + CoA in the cytosol. Acetyl-CoA ACP transacylase (EC 2.3.1.180, 2.3.1.85, 2.3.1.86, 2.3.1.179, 2.3.1.-, 2.3.1.38, 2.3.1.41), encoded by HP0202.
- Acetyl-ACP + H+ + Malonyl-[acyl-carrier protein] => Acyl carrier protein + Acetoacetyl-ACP + CO2 in the cytosol. Beta-ketoacyl-ACP synthase (EC 2.3.1.180, 2.3.1.85, 2.3.1.86, 2.3.1.179, 2.3.1.-, 2.3.1.41), encoded by HP0558.
- Acetoacetyl-ACP + 20 H+ + 6 Malonyl-[acyl-carrier protein] + 14 NADPH => 6 Acyl carrier protein + 6 CO2 + 7 H2O + 14 NADP+ + Palmitoyl-ACP (n-C16:0ACP) in the cytosol. Fatty acid biosynthesis (n-C16:0), encoded by fabG [HP0561] and fabZ [HP1376] and HP0558 and HP0195.
- 2 H+ + Malonyl-[acyl-carrier protein] + NADPH + Palmitoyl-ACP (n-C16:0ACP) => (R)-3-Hydroxyoctadecanoyl-[acyl-carrier protein] + Acyl carrier protein + CO2 + NADP+ in the cytosol. 3-hydroxy-octadecanoyl-ACP synthesis, encoded by fabG [HP0561] and fabZ [HP1376] and HP0558 and HP0195.
- Acetoacetyl-ACP + 23 H+ + 7 Malonyl-[acyl-carrier protein] + 16 NADPH => 7 Acyl carrier protein + 7 CO2 + 8 H2O + 16 NADP+ + Octadecanoyl-ACP (n-C18:0ACP) in the cytosol. C180SN, encoded by fabG [HP0561] and fabZ [HP1376] and HP0558 and HP0195.
- Acetoacetyl-ACP + 22 H+ + 7 Malonyl-[acyl-carrier protein] + 15 NADPH => 7 Acyl carrier protein + 7 CO2 + 8 H2O + 15 NADP+ + Cis-octadec-11-enoyl-[acyl-carrier protein] (n-C18:1) in the cytosol. Fatty acid biosynthesis (n-C18:1), encoded by fabZ [HP1376] and fabG [HP0561] and HP0558 and HP0195.
- S-Adenosyl-L-methionine + Cis-octadec-11-enoyl-[acyl-carrier protein] (n-C18:1) => S-Adenosyl-L-homocysteine + 19 carbon cyclopropane-ACP + H+ in the cytosol. C190cSN, encoded by HP0416 or (fabZ [HP1376] and fabG [HP0561] and HP0558 and HP0195).
- 2 H+ + Malonyl-[acyl-carrier protein] + Myristoyl-ACP (n-C14:0ACP) + NADPH => R-3-hydroxypalmitoyl-[acyl-carrier protein] + Acyl carrier protein + CO2 + NADP+ in the cytosol. 3-hydroxy-palmetoyl-ACP synthesis, no gene assigned.
- Acetyl-CoA + H+ + Malonyl-[acyl-carrier protein] => Acetoacetyl-ACP + CO2 + CoA in the cytosol. Beta-ketoacyl-ACP synthase (2) (EC 2.3.1.180), encoded by HP0202.